MNXR94803: 2 hexaprenyl 3 methyl 6 methoxy 1 4 benzoquinone monooxygenase mitochondrial

Reaction: 2 2 hexaprenyl 3 methyl 5 hydroxy 6 methoxy 1 4 benzoquinone = 2 2 hexaprenyl 3 methyl 6 methoxy 1 4 benzoquinone + O2
Not balanced or not checked.
Compounds:
- 2 hexaprenyl 3 methyl 5 hydroxy 6 methoxy 1 4 benzoquinone (MNXM147696; biggM:2hpmhmbq)
- 2 hexaprenyl 3 methyl 6 methoxy 1 4 benzoquinone (MNXM147697; biggM:2hpmmbq)
- O2 (MNXM735438; chebi:15379), O2, charge 0, SMILES O=O

The same reaction in each source database:
- BiGG 2HPMMBQMOm (2 hexaprenyl 3 methyl 6 methoxy 1 4 benzoquinone monooxygenase mitochondrial): 2 hexaprenyl 3 methyl 5 hydroxy 6 methoxy 1 4 benzoquinone C38H56O4 = 2 hexaprenyl 3 methyl 6 methoxy 1 4 benzoquinone C38H56O3 + 0.5 O2 O2
